Pathway: UDP-N-acetyl-alpha-D-glucosamine biosynthesis
Organism: Blochmanniella pennsylvanica (strain BPEN)

Class: Nucleotide-sugar biosynthesis

Sub-pathway: N-acetyl-alpha-D-glucosamine 1-phosphate from alpha-D-glucosamine 6-phosphate (route II)
Step 2 of 2: Bifunctional protein GlmU, gene glmU (BPEN_010), UniProt Q494C1, EC 2.7.7.23, 2.3.1.157
  alpha-D-glucosamine 1-phosphate + acetyl-CoA = N-acetyl-alpha-D-glucosamine 1-phosphate + CoA + H(+) [RHEA:13725]
  N-acetyl-alpha-D-glucosamine 1-phosphate + UTP + H(+) = UDP-N-acetyl-alpha-D-glucosamine + diphosphate [RHEA:13509]
  Cofactors: Mg(2+)
  Location: Cytoplasm
  Function: Catalyzes the last two sequential reactions in the de novo biosynthetic pathway for UDP-N-acetylglucosamine (UDP-GlcNAc). The C-terminal domain catalyzes the transfer of acetyl group from acetyl coenzyme A to glucosamine-1-phosphate (GlcN-1-P) to produce N-acetylglucosamine-1-phosphate (GlcNAc-1-P), which is converted into UDP-GlcNAc by the transfer of uridine 5-monophosphate (from uridine 5-triphosphate), a reaction catalyzed by the N-terminal domain.
  Evidence for the pathway: by sequence model

Sub-pathway: UDP-N-acetyl-alpha-D-glucosamine from N-acetyl-alpha-D-glucosamine 1-phosphate
Step 1 of 1: Bifunctional protein GlmU, gene glmU (BPEN_010), UniProt Q494C1, EC 2.7.7.23, 2.3.1.157
  alpha-D-glucosamine 1-phosphate + acetyl-CoA = N-acetyl-alpha-D-glucosamine 1-phosphate + CoA + H(+) [RHEA:13725]
  N-acetyl-alpha-D-glucosamine 1-phosphate + UTP + H(+) = UDP-N-acetyl-alpha-D-glucosamine + diphosphate [RHEA:13509]
  Cofactors: Mg(2+)
  Location: Cytoplasm
  Evidence for the pathway: by sequence model
